Left side:
- 4-chlorosalicylate: CHEBI:231639; formula C7H4ClO3, charge -1; SMILES O=C([O-])c1ccc(Cl)cc1O
- NADH [NADH(2−)]: CHEBI:57945; formula C21H27N7O14P2, charge -2; SMILES NC(=O)C1=CN([C@@H]2O[C@H](COP(=O)([O-])OP(=O)([O-])OC[C@H]3O[C@@H](n4cnc5c(N)ncnc54)[C@H](O)[C@@H]3O)[C@@H](O)[C@H]2O)C=CC1
- O2 [dioxygen]: CHEBI:15379; formula O2, charge 0; SMILES O=O
- 2 x H(+) [hydron]: CHEBI:15378; formula H, charge 1; SMILES [H+]
Right side:
- 4-chlorocatechol: CHEBI:27772; formula C6H5ClO2, charge 0; SMILES Oc1ccc(Cl)cc1O
- CO2 [carbon dioxide]: CHEBI:16526; formula CO2, charge 0; SMILES O=C=O
- NAD(+) [NAD(1−)]: CHEBI:57540; formula C21H26N7O14P2, charge -1; SMILES NC(=O)c1ccc[n+]([C@@H]2O[C@H](COP(=O)([O-])OP(=O)([O-])OC[C@H]3O[C@@H](n4cnc5c(N)ncnc54)[C@H](O)[C@@H]3O)[C@@H](O)[C@H]2O)c1
- H2O [water]: CHEBI:15377; formula H2O, charge 0; SMILES O
Reaction SMILES (left to right): O=C([O-])C1=CC=C(Cl)C=C1O.NC(=O)C1=CN([C@@H]2O[C@H](COP(=O)([O-])OP(=O)([O-])OC[C@H]3O[C@@H](N4C=NC5=C4N=CN=C5N)[C@H](O)[C@@H]3O)[C@@H](O)[C@H]2O)C=CC1.O=O.[H+].[H+]>>OC1=CC=C(Cl)C=C1O.O=C=O.NC(=O)C1=CC=C[N+]([C@@H]2O[C@H](COP(=O)([O-])OP(=O)([O-])OC[C@H]3O[C@@H](N4C=NC5=C4N=CN=C5N)[C@H](O)[C@@H]3O)[C@@H](O)[C@H]2O)=C1.[H]O[H]
Status: approved, chemically balanced.

Literature: PMID:17172348

These participants make up RHEA:80707: 4-chlorosalicylate + NADH + O2 + 2 H(+) = 4-chlorocatechol + CO2 + NAD(+) + H2O
Cross-references: MetaCyc RXN-9912
